# Sulfoglycolipids biosynthesis, ceramide/1-alkyl-2-acylglycerol => sulfatide/seminolipid
KEGG module M00067
Class: Pathway modules > Lipid metabolism > Lipid metabolism

## Reaction steps
1. N-Acylsphingosine => Galactosylceramide. UDP-alpha-D-galactose + N-Acylsphingosine <=> UDP + Galactosylceramide (R01500, EC 2.4.1.47); catalysed by ceramide galactosyltransferase (CGT, UGT8, K04628). Genes: human UGT8.
2. Galactosylceramide => Sulfatide. 3'-Phosphoadenylyl sulfate + Galactosylceramide <=> Adenosine 3',5'-bisphosphate + Sulfatide (R04017, EC 2.8.2.11); catalysed by galactosylceramide sulfotransferase (GAL3ST1, K01019). Genes: human GAL3ST1.
3. New starting compound: 1-Alkyl-2-acylglycerol => Galactosyl-1-alkyl-2-acylglycerol. 1-Alkyl-2-acylglycerol + UDP-alpha-D-galactose <=> Galactosyl-1-alkyl-2-acylglycerol + UDP (R10804, EC 2.4.1.47); catalysed by ceramide galactosyltransferase (CGT, UGT8, K04628). Genes: human UGT8.
4. Galactosyl-1-alkyl-2-acylglycerol => Seminolipid. 3'-Phosphoadenylyl sulfate + Galactosyl-1-alkyl-2-acylglycerol <=> Adenosine 3',5'-bisphosphate + Seminolipid (R10805, EC 2.8.2.11); catalysed by galactosylceramide sulfotransferase (GAL3ST1, K01019). Genes: human GAL3ST1.

## Required orthologs, block by block
1. ceramide galactosyltransferase (CGT, UGT8, K04628)
2. galactosylceramide sulfotransferase (GAL3ST1, K01019)

## Logical definition
K04628 K01019

## Pathways
Ether lipid metabolism (map00565)
Sphingolipid metabolism (map00600)
Metabolic pathways (map01100)

## References
Honke K. Biosynthesis and biological function of sulfoglycolipids. Proc Jpn Acad Ser B Phys Biol Sci 89:129-38 (2013) doi:10.2183/pjab.89.129
